2,4-decadienal
Paracentrotus lividus, Comparative Toxicogenomics Database, MeSH C057349

2,4-decadienal results in increased expression of mRNA:
- CYTB, DNMT1, GLUL, YWHAE (PMID 22363721)

2,4-decadienal results in decreased expression of mRNA:
- NECTIN1, SM30A, SM50, SOX9 (PMID 22363721)
